Reaction class: C1y-C2x:C1b-*:C1x+N1y-C1x+N2x; N1y-N2x:C1a-*:C1x+C1y-C1x+C2x
KEGG reaction class RC02214 (atom-type changes at the reaction centre, the different atoms and the matched atoms)

Substrate-product pairs:
Piperideine / (-)-Sedamine

Reactions:
Piperideine + trans-Cinnamate <=> (-)-Sedamine (R08422)

Pathways:
Tropane, piperidine and pyridine alkaloid biosynthesis (rn00960)
